Organism: Rickettsia peacockii (strain Rustic)

Member: D-alanine--D-alanine ligase, gene ddl (RPR_02150), UniProt C4K126, EC 6.3.2.4
  2 D-alanine + ATP = D-alanyl-D-alanine + ADP + phosphate + H(+) [RHEA:11224]
  Cofactors: Mg(2+), Mn(2+)
  Location: Cytoplasm
  Function: Cell wall formation.
  Evidence for the pathway: by sequence model
Member: Phospho-N-acetylmuramoyl-pentapeptide-transferase, gene mraY (RPR_04140), UniProt C4K1S5, EC 2.7.8.13
  UDP-N-acetyl-alpha-D-muramoyl-L-alanyl-gamma-D-glutamyl-meso-2,6-diaminopimeloyl-D-alanyl-D-alanine + di-trans,octa-cis-undecaprenyl phosphate = di-trans,octa-cis-undecaprenyl diphospho-N-acetyl-alpha-D-muramoyl-L-alanyl-D-glutamyl-meso-2,6-diaminopimeloyl-D-alanyl-D-alanine + UMP [RHEA:28386]
  Cofactors: Mg(2+)
  Location: Cell inner membrane; Multi-pass membrane protein
  Function: Catalyzes the initial step of the lipid cycle reactions in the biosynthesis of the cell wall peptidoglycan: transfers peptidoglycan precursor phospho-MurNAc-pentapeptide from UDP-MurNAc-pentapeptide onto the lipid carrier undecaprenyl phosphate, yielding undecaprenyl-pyrophosphoryl-MurNAc-pentapeptide, known as lipid I.
  Evidence for the pathway: by sequence model
Member: UDP-N-acetylglucosamine 1-carboxyvinyltransferase, gene murA (RPR_03515), UniProt C4K1J4, EC 2.5.1.7
  phosphoenolpyruvate + UDP-N-acetyl-alpha-D-glucosamine = UDP-N-acetyl-3-O-(1-carboxyvinyl)-alpha-D-glucosamine + phosphate [RHEA:18681]
  Location: Cytoplasm
  Function: Cell wall formation. Adds enolpyruvyl to UDP-N-acetylglucosamine.
  Evidence for the pathway: by sequence model
Member: UDP-N-acetylenolpyruvoylglucosamine reductase, gene murB (RPR_02145), UniProt C4K125, EC 1.3.1.98
  UDP-N-acetyl-alpha-D-muramate + NADP(+) = UDP-N-acetyl-3-O-(1-carboxyvinyl)-alpha-D-glucosamine + NADPH + H(+) [RHEA:12248]
  Cofactors: FAD
  Location: Cytoplasm
  Evidence for the pathway: by sequence model
Member: UDP-N-acetylmuramate--L-alanine ligase, gene murC (RPR_02140), UniProt C4K124, EC 6.3.2.8
  UDP-N-acetyl-alpha-D-muramate + L-alanine + ATP = UDP-N-acetyl-alpha-D-muramoyl-L-alanine + ADP + phosphate + H(+) [RHEA:23372]
  Location: Cytoplasm
  Function: Cell wall formation.
  Evidence for the pathway: by sequence model
Member: UDP-N-acetylglucosamine--N-acetylmuramyl-(pentapeptide) pyrophosphoryl-undecaprenol N-acetylglucosamine transferase, gene murG (RPR_05715), UniProt C4K2A6, EC 2.4.1.227
  di-trans,octa-cis-undecaprenyl diphospho-N-acetyl-alpha-D-muramoyl-L-alanyl-D-glutamyl-meso-2,6-diaminopimeloyl-D-alanyl-D-alanine + UDP-N-acetyl-alpha-D-glucosamine = di-trans,octa-cis-undecaprenyl diphospho-[N-acetyl-alpha-D-glucosaminyl-(1->4)]-N-acetyl-alpha-D-muramoyl-L-alanyl-D-glutamyl-meso-2,6-diaminopimeloyl-D-alanyl-D-alanine + UDP + H(+) [RHEA:31227]
  Location: Cell inner membrane; Peripheral membrane protein; Cytoplasmic side
  Evidence for the pathway: by sequence model

Pathway: peptidoglycan biosynthesis (cell wall biogenesis) in Rickettsia peacockii (strain Rustic).
